Naphthalene: biotransformation pathway (enviPath, EAWAG-BBD)

Naphthalene is a fused ring bicyclic aromatic hydrocarbon and thus serves as a model for understanding the properties of a large class of environmentally prevalent polycylic aromatic hydrocarbons (PAHs). Naphthalene and its substituted derivatives are commonly found in crude oil and oil products. Certain PAHs are strong human carcinogens leading to widespread interest in the microbial metabolism of these compounds. Several Pseudomonas species can degrade naphthalene starting wtih 1,2 dioxygenation, shown here in the middle branch ([http://www.ncbi.nlm.nih.gov/pubmed/1447127|Eaton et al., 1992]). Naphthalene dioxygenase, the enzyme which initiates this route of bacterial naphthalene metabolism, is used in a biotechnological process to synthesize the blue jean dye indigo. This versatile enzyme has many other catalytic abilities, which are documented in a table of the Reactions of Naphthalene 1,2-Dioxygenase. Bacillus thermoleovorans Hamburg 2 initiates naphthalene degradation with dioxygenation at the 2,3 position ([http://www.ncbi.nlm.nih.gov/pubmed/10653712|Annweiler et al., 2000]), shown here in the left branch. The pathway also includes formation of naphthalene as part of the degradation of 1,2-dihydronaphthalene. This is a minor part of 1,2-dihydronaphthalene degradation; the major route is dioxygenation to 1,2-dihydroxy-1,2,3,4-tetrahydronaphthalene ([http://www.ncbi.nlm.nih.gov/pubmed/7592326|Torok et al., 1995]).